Feist2014 - Geobacter metallireducens GS-15 metabolism (BioModels MODEL2204190002): Metal Respiration
Organism: Geobacter metallireducens
6 reactions and 4 genes.

1. Mn(IV) Reductase (MNCYT)
   Mn4+ + 2 Outer Membrane Cytochrome c reduced (high potential) → Mn2+ + 2 Outer Membrane Cytochrome c type oxidized (high potential)  (extra-organism)
   Genes: Gmet_0930

2. Vanadium(V) reductase (VANCYT)
   Outer Membrane Cytochrome c reduced (high potential) + Vanadium(V) → Outer Membrane Cytochrome c type oxidized (high potential) + Vanadium(IV)  (extra-organism)
   Genes: Gmet_0930

3. Fe (III) Reductase: G sulfurreducens (FERCYT)
   Fe3+ + Outer Membrane Cytochrome c reduced (high potential) → Fe2+ + Outer Membrane Cytochrome c type oxidized (high potential)  (extra-organism)
   Genes: Gmet_0581 or Gmet_0557 or Gmet_0558 or Gmet_0930

4. Tc(VII)Fe reductase (TCFERCYT)
   3 Fe2+ + Technetium(VII) → 3 Fe3+ + Technetium(IV)  (extra-organism)
   Genes: Gmet_0930

5. Tc(VII)U reductase (TCURCYT)
   2 Technetium(VII) + 3 Uranium(IV) → 2 Technetium(IV) + 3 Uranium(VI)  (extra-organism)
   Genes: Gmet_0930

6. U(VI) reductase (URCYT)
   2 Outer Membrane Cytochrome c reduced (high potential) + Uranium(VI) → 2 Outer Membrane Cytochrome c type oxidized (high potential) + Uranium(IV)  (extra-organism)
   Genes: Gmet_0930